B cell receptor signaling pathway ( B cell receptor signaling )

Organism: Homo sapiens
Source: INOH (Pathway Commons 12) MI0019220; GO: B cell receptor signaling pathway (GO:0050853)

Child pathways:
- Phospholipase C gamma signaling ( B cell receptor signaling ) (followed by: )
- IKK-NF-kappaB cascade ( B cell receptor signaling )
- Raf activation signaling (through Grb2 and Sos) ( B cell receptor signaling )
- ERK cascade ( B cell receptor signaling )
- IKK activation signaling (through PKC beta and CARMA1:BCL10:MALT1) ( B cell receptor signaling )

PMID: 12461567

Steps in order:

Step 1. Activation
Reaction: Lyn -> Lyn_act
Location: plasma membrane (intrinsic to internal side of plasmamembrane)
Where:
  Lyn: any of FYN, SRC, LCK
  Lyn_act: any of FYN, SRC, LCK
PMID: 12461567
Leads to: step 3, step 7

Step 2. Binding
Reaction: antigen (IMR_0000465) [extracellular] + Ig alpha:Ig beta [integral component of plasma membrane] + mIg [plasma membrane] -> Antigen:BCR complex [plasma membrane]
Where:
  Ig alpha:Ig beta = complex of Ig beta, Ig alpha
  Ig beta: any of CD79B
  Ig alpha: any of CD79A
  mIg = complex of 2 IgL, 2 IgH
  IgL: any of IGKV3-20, IGKV2D-28, IGKV2D-40, IGKC, IGKV1D-12, IGKV5-2, IGKV4-1, IGKV1-5, IGKV1D-16, IGKV2-30, IGKV1D-39, IGLC1, IGLV1-44, IGLV3-21, IGLV6-57, IGKV3-11, IGLV3-27, IGLV3-25, IGKV1-16, IGLV3-1, IGLV3-19, IGLV2-8, IGLV2-11, IGLV2-23, IGLV2-14, IGLV1-40, IGLV1-51, IGLV1-47, IGKV3-15, IGKV1-17, IGKV1D-33, IGLV7-43
  IgH: any of IGHV3-7, IGHV2-5, IGHV3-30, IGHV3-13, IGHV3-23, IGHV3-48, IGHV4-39, IGHD, IGHV1-69, IGHM, IGHV2-70
  Antigen:BCR complex = complex of antigen (IMR_0000465), BCR complex
  BCR complex = complex of mIg, Ig alpha:Ig beta
PMID: 12461567
Leads to: step 3, step 7

Step 3. Phosphorylation
Reaction: Ig beta -> Ig beta_yP_yP {2 x phosphorylated}
Location: integral component of plasma membrane
Catalysed by: Lyn_act [plasma membrane (intrinsic to internal side of plasmamembrane)]
Where:
  Ig beta_yP_yP: any of CD79B
PMID: 12461567
Leads to: step 4

Step 4. Binding
Reaction: Ig beta_yP_yP {2 x phosphorylated} [integral component of plasma membrane] + SYK [extrinsic component of cytoplasmic side of plasma membrane] -> Ig beta:Syk [plasma membrane]
Where:
  SYK: any of SYK
  Ig beta:Syk = complex of Ig beta_yP_yP {2 x phosphorylated}, SYK_act
  SYK_act: any of SYK
Leads to: step 11, step 5, step 6

Step 5. Phosphorylation
Reaction: BLNK -> BLNK_Yp_Yp_Yp_Yp {4 x phosphorylated}
Location: extrinsic component of cytoplasmic side of plasma membrane
Catalysed by: SYK_act
Where:
  BLNK: any of BLNK
  BLNK_Yp_Yp_Yp_Yp: any of BLNK
PMID: 15219998
Leads to: step 10

Step 6. Phosphorylation
Reaction: PLC gamma2 -> PLC gamma 2_Yp {phosphorylated}
Location: extrinsic component of cytoplasmic side of plasma membrane
Catalysed by: SYK_act
Where:
  PLC gamma2: any of PLCG2
  PLC gamma 2_Yp: any of PLCG2
PMID: 12461567
Leads to: step 12

Step 7. Phosphorylation
Reaction: Ig alpha -> Ig alpha
Location: integral component of plasma membrane
Catalysed by: Lyn_act [plasma membrane (intrinsic to internal side of plasmamembrane)]
PMID: 12461567

Step 8. Binding
Reaction: CD19 [integral component of plasma membrane] + PI3K {form 1} [extrinsic component of cytoplasmic side of plasma membrane] -> PI3K:CD19 [plasma membrane]
Where:
  CD19: any of CD19
  PI3K {form 1} = complex of p85, p110
  p85: any of PIK3R1, PIK3R2
  p110: any of PIK3CD, PIK3CB, PIK3CA
  PI3K:CD19 = complex of PI3K {form 1}, CD19
PMID: 12461567
Leads to: step 9

Step 9. Phosphorylation
Reaction: PIP2 -> PIP3
Location: plasma membrane (intrinsic to internal side of plasmamembrane)
Catalysed by: p110 [extrinsic component of cytoplasmic side of plasma membrane]
Where:
  PIP2 = 1-phosphatidyl-1D-myo-inositol 4,5-bisphosphate
  PIP3 = 1-phosphatidyl-1D-myo-inositol 3,4,5-trisphosphate
PMID: 12461567
Leads to: step 10

Step 10. Binding
Reaction: PIP3 [plasma membrane (intrinsic to internal side of plasmamembrane)] + PLC gamma 2 [extrinsic component of cytoplasmic side of plasma membrane] + BLNK_Yp_Yp_Yp_Yp {4 x phosphorylated} [extrinsic component of cytoplasmic side of plasma membrane] + PIP3 [plasma membrane (intrinsic to internal side of plasmamembrane)] + Vav [extrinsic component of cytoplasmic side of plasma membrane] + BTK [extrinsic component of cytoplasmic side of plasma membrane] + Grb2 [extrinsic component of cytoplasmic side of plasma membrane] -> BLNK:Vav:BTK:PLC gamma2:PIP3 [extrinsic component of cytoplasmic side of plasma membrane]
Where:
  PLC gamma 2: any of PLCG2
  Vav: any of VAV1
  BTK: any of SYK
  Grb2: family of Homo sapiens GRB2; Caenorhabditis elegans sem-5; Drosophila melanogaster drk; Mus musculus Grb2; Xenopus laevis grb2.L
  BLNK:Vav:BTK:PLC gamma2:PIP3 = complex of BTK, PLC gamma 2, Vav, PIP3, BLNK_Yp_Yp_Yp_Yp {4 x phosphorylated}, PIP3, Grb2
PMID: 14632637, 12461567
Leads to: step 11

Step 11. Phosphorylation
Reaction: PLC gamma 2 -> PLC gamma 2_Yp {phosphorylated}
Location: extrinsic component of cytoplasmic side of plasma membrane
Catalysed by: SYK_act
PMID: 12461567
Leads to: step 12

Step 12. Binding
Reaction: PLC gamma 2_Yp {phosphorylated} [extrinsic component of cytoplasmic side of plasma membrane] + BAM32 [extrinsic component of cytoplasmic side of plasma membrane] + PIP3 [plasma membrane (intrinsic to internal side of plasmamembrane)] -> PLC gamma2:BAM32:PIP3 [extrinsic component of cytoplasmic side of plasma membrane]
Where:
  BAM32: any of DAPP1
  PLC gamma2:BAM32:PIP3 = complex of PIP3, PLC gamma 2_Yp {phosphorylated}, BAM32
PMID: 12461567

Step 13. Binding
Reaction: DAG [plasma membrane (intrinsic to internal side of plasmamembrane)] + calcium ion [cytosol] + PKC beta [extrinsic component of cytoplasmic side of plasma membrane] -> PKC:DAG:Calcium ion {form 1} [plasma membrane]
Where:
  DAG = diglyceride
  calcium ion = calcium(II)
  PKC beta: any of PRKCB
  PKC:DAG:Calcium ion {form 1} = complex of PKC beta, calcium ion, DAG
PMID: 15219998, 7499357, 12461567

Genes (sub-pathways included) (91): ARAF, BCL10, BLNK, BRAF, CARD11, CD19, CD79A, CD79B, CHUK, DAPP1, FYN, GRB2, HRAS, IGHD, IGHM, IGHV1-69, IGHV2-5, IGHV2-70, IGHV3-13, IGHV3-23, IGHV3-30, IGHV3-48, IGHV3-7, IGHV4-39, IGKC, IGKV1-16, IGKV1-17, IGKV1-5, IGKV1D-12, IGKV1D-16, IGKV1D-33, IGKV1D-39, IGKV2-30, IGKV2D-28, IGKV2D-40, IGKV3-11, IGKV3-15, IGKV3-20, IGKV4-1, IGKV5-2, IGLC1, IGLV1-40, IGLV1-44, IGLV1-47, IGLV1-51, IGLV2-11, IGLV2-14, IGLV2-23, IGLV2-8, IGLV3-1, IGLV3-19, IGLV3-21, IGLV3-25, IGLV3-27, IGLV6-57, IGLV7-43, IKBKB, IKBKG, IMR_0000465, ITPR1, ITPR3, KRAS, LCK, MALT1, MAP2K1, MAP2K2, MAP3K7, MAPK1, MAPK3, NFKB1, NFKBIA, NFKBIB, NFKBIE, NRAS, PIK3CA, PIK3CB, PIK3CD, PIK3R1, PIK3R2, PLCG2, PRKCB, RAF1, RELA, SOS1, SOS2, SRC, SYK, TRAF6, UBE2N, UBE2V1, VAV1
Drosophila melanogaster genes: Dsor1, Raf, Ras85D, Sos, drk, rl
Mus musculus genes: Grb2
Caenorhabditis elegans genes: let-60, lin-45, mek-2, mom-4, mpk-1, sem-5, sos-1
Xenopus laevis genes: grb2.L